Malonate-Decarboxylases-Acetyl-Form (cpd27487) in ModelSEED biochemistry

formula C31H47N8O22P3R2S, charge -2; SMILES *[NH2+][C@@H](COP(=O)([O-])OC[C@H]1O[C@H](O[C@@H]2[C@H](O)[C@@H](COP(=O)([O-])OP(=O)([O-])OCC(C)(C)[C@@H](O)C(=O)NCCC(=O)NCCSC(C)=O)O[C@H]2n2cnc3c(N)ncnc32)[C@H](O)[C@@H]1O)C(*)=O

Synonyms: a malonate decarboxylase (acetyl form); an acetyl-[holo malonate decarboxylase acyl-carrier protein]

MetaCyc Malonate-Decarboxylases-Acetyl-Form

Formed in:
- H+ + Malonate-Decarboxylases-Malonyl-Form <=> CO2 + Malonate-Decarboxylases-Acetyl-Form (rxn25793, EC 4.1.1.87)
- Biotinylated-MadF-Proteins + Malonate-Decarboxylases-Malonyl-Form <=> Carboxylated-Biotinylated-MadF-Proteins + Malonate-Decarboxylases-Acetyl-Form (rxn25830, EC 2.1.3.10)
- ATP + Acetate + Malonate-Decarboxylases-Thiol-Form <=> PPi + AMP + Malonate-Decarboxylases-Acetyl-Form (rxn25831, EC 6.2.1.35)
- ATP + Acetate + Holo-malonate-decarboxylases <=> PPi + AMP + Malonate-Decarboxylases-Acetyl-Form (rxn45773, EC 6.2.1.35)
- Biotinylated-MadF-Proteins + Malonate-Decarboxylases-Malonyl-Form <=> Malonate-Decarboxylases-Acetyl-Form (rxn47536, EC 2.1.3.10)
Consumed in:
- Malonate + Malonate-Decarboxylases-Acetyl-Form <=> Acetate + Malonate-Decarboxylases-Malonyl-Form (rxn25792, EC 2.3.1.187)